GATA6 (GATA binding protein 6)
Signalling relations curated in SPIKE. Organism: Homo sapiens.

Upstream: MIR181D inhibits (-) GATA6. Luciferase activity assay [Ji 2009, PMID 19585654]
Upstream: MIR181C inhibits (-) GATA6. Luciferase activity assay [Ji 2009, PMID 19585654]
Interacts with: HHEX [PMID 15016828]